RPS16: pathway-derived functional interactions
Reactome functional interaction network. Organism: Homo sapiens.

RPS16 acts on [activation] BMS1, DCAF13, DDX47, DDX49, DDX52, DHX37, EMG1, FBL, IMP3, IMP4, KRR1, MPHOSPH10, NOC4L, NOL6, NOP14, NOP56, NOP58, PDCD11, PWP2, RCL1, RRP36, RRP7A, RRP9, SNU13, TBL3, UTP11, UTP14A, UTP18, UTP20, UTP25, UTP3, UTP6, WDR3, WDR36, WDR46.
RPS16 acts on [catalysis, same complex, shared input] EEF1A1, EIF2S1, EIF2S2, EIF2S3.
RPS16 acts on and is acted on by [catalysis, same complex, same reaction, shared input] RPS11, RPS13, RPS14, RPS15A, RPS2, RPS23, RPS24, RPS27, RPS28, RPS3A, RPS5, RPS6, RPS7, RPS8, RPS9.
RPS16 acts on and is acted on by [catalysis, same complex, shared input] FAU, RPL10, RPL10A, RPL11, RPL12, RPL13, RPL13A, RPL14, RPL15, RPL17, RPL18, RPL18A, RPL19, RPL21, RPL22, RPL23, RPL23A, RPL24, RPL26, RPL27, RPL27A, RPL28, RPL29, RPL3, RPL30, RPL31, RPL32, RPL34, RPL35, RPL35A, RPL36, RPL36A, RPL37, RPL37A, RPL38, RPL39, RPL4, RPL41, RPL5, RPL6, RPL7, RPL7A, RPL8, RPL9, RPLP0, RPLP1, RPLP2, RPS10, RPS12, RPS15, RPS17, RPS18, RPS19, RPS20, RPS21, RPS25, RPS26, RPS27A, RPS29, RPS3, RPS4X, RPS4Y1, RPSA, UBA52.
RPS16 is acted on by [activation, same complex, shared input] CSNK1D, CSNK1E.
RPS16 is acted on by [activation, shared input] EIF5.
RPS16 is acted on by [activation] BUD23, DNAJC3, GRSF1.
RPS16 is acted on by [catalysis, same complex, shared input] NOB1, SECISBP2.
RPS16 is acted on by [catalysis] SEC11A, SEC11C, SPCS1, SPCS2, SPCS3.
RPS16 is functionally linked, without direction, to [same complex, shared input] CASC3, DDOST, EEFSEC, EIF1AX, EIF3A, EIF3B, EIF3C, EIF3D, EIF3E, EIF3F, EIF3G, EIF3H, EIF3I, EIF3J, EIF3K, EIF3L, EIF3M, EIF4A1, EIF4A2, EIF4A3, EIF4B, EIF4E, EIF4G1, EIF4H, EIF5B, ETF1, GSPT1, GSPT2, IMPACT, MAGOH, MAGOHB, NCBP1, NCBP2, PABPC1, PPP2CA, PPP2R1A, PPP2R2A, RBM8A, RNPS1, RPN1, RPN2, SEC61B, SEC61G, SMG1, SMG5, SMG6, SMG7, SMG8, SMG9, SRP14, SRP19, SRP54, SRP68, SRP72, SRP9, SRPRA, SRPRB, SSR1, SSR2, SSR3, SSR4, TRAM1, UPF1, UPF2, UPF3A, UPF3B.
RPS16 is functionally linked, without direction, to [same complex] BYSL, EIF2AK4, GCN1, LTV1, PNO1, RIOK1, RIOK2, RPP14, RPP21, RPP25, RPP30, RPP38, RPP40, TSR1.
RPS16 is functionally linked, without direction, to [same reaction] FCF1, FTSJ3, HEATR1, NIP7, NOL11, RPS27L, UTP15, UTP4, WDR43, WDR75.
RPS16 is functionally linked, without direction, to [shared input] DCP1A, EEF2, PNRC2, RIOK3.